One subsystem of iAF1260, a genome-scale metabolic model of Escherichia coli str. K-12 substr. MG1655: 38 reactions and 28 genes.

- D-Alanyl-D-alanine + H2O → 2 D-Alanine in the cytosol. D-alanine-D-alanine dipeptidase (EC 3.4.13.22), encoded by ddpX.
- H2O + Two disacharide linked murein units, tripeptide crosslinked tetrapeptide (A2pm->D-ala) (middle of chain) → Two linked disacharide tetrapeptide and tripeptide murein units (uncrosslinked, middle of chain) in the periplasm. Murein D,D-endopeptidase (murein3px4p) (periplasm), encoded by dacB or pbpG or mepA.
- Two linked disacharide tetrapeptide and tripeptide murein units (uncrosslinked, middle of chain) → N-Acetyl-D-glucosamine(anhydrous)N-Acetylmuramyl-tripeptide + N-Acetyl-D-glucosamine(anhydrous)N-Acetylmuramyl-tetrapeptide in the periplasm. Murein lytic transglycosylase (murein4p3p) (periplasm), encoded by slt or mltA or emtA or mltB or mltC.
- N-Acetyl-D-glucosamine(anhydrous)N-Acetylmuramyl-tripeptide + H2O → L-alanine-D-glutamate-meso-2,6-diaminoheptanedioate + N-Acetyl-D-glucosamine(anhydrous)N-Acetylmuramic acid in the periplasm. N-Acetyl-D-glucosamine(anhydrous)N-Acetylmuramyl-tripeptide amidase (periplasm), encoded by amiC or amiA or amiB.
- L-alanine-D-glutamate-meso-2,6-diaminoheptanedioate [periplasm] + ATP [cytosol] + H2O [cytosol] → L-alanine-D-glutamate-meso-2,6-diaminoheptanedioate [cytosol] + ADP [cytosol] + H+ [cytosol] + Phosphate [cytosol]. Tripeptide (LalaDgluMdap) transport via ABC system (periplasm), encoded by oppC and mppA and oppD and oppF and oppB.
- L-alanine-D-glutamate-meso-2,6-diaminoheptanedioate + H2O → Meso-2,6-Diaminoheptanedioate + L-alanine-D-glutamate in the cytosol. L-alanyl-gamma-D-glutamyl-meso-diaminopimelate hydrolase, encoded by mpaA.
- L-alanine-D-glutamate ⇌ L-alanine-L-glutamate in the cytosol. L-alanyl-gamma-glutamate epimerase (EC 5.1.1.20), encoded by ycjG.
- L-alanine-L-glutamate + H2O → L-Alanine + L-Glutamate in the cytosol. L-alanyl-gamma-L-glutamate peptidase (EC 3.4.13.18), encoded by pepD.
- L-alanine-D-glutamate-meso-2,6-diaminoheptanedioate + ATP + UDP-N-acetylmuramate → ADP + H+ + Phosphate + UDP-N-acetylmuramoyl-L-alanyl-D-gamma-glutamyl-meso-2,6-diaminopimelate in the cytosol. UDP-N-acetylmuramate:L-alanyl-gamma-D-glutamyl-meso-diaminopimelate ligase, encoded by mpl.
- N-Acetyl-D-glucosamine(anhydrous)N-Acetylmuramic acid [periplasm] + H+ [periplasm] → N-Acetyl-D-glucosamine(anhydrous)N-Acetylmuramic acid [cytosol] + H+ [cytosol]. GlcNAc-anhMurNAc transport in via proton symport (periplasm), encoded by ampG.
- N-Acetyl-D-glucosamine(anhydrous)N-Acetylmuramic acid + H2O → N-Acetyl-D-glucosamine + 1,6-anhydrous-N-Acetylmuramate in the cytosol. N-Acetyl-D-glucosamine(anhydrous)N-Acetylmuramyl beta -1,4-N-acetylglucosaminidase, encoded by nagZ.
- N-Acetyl-D-glucosamine + ATP → N-Acetyl-D-glucosamine 6-phosphate + ADP + H+ in the cytosol. N-acetylglucosamine kinase (EC 2.7.1.59), encoded by nagK.
- 1,6-anhydrous-N-Acetylmuramate + ATP + H2O → N-acetylmuramate 6-phosphate + ADP + H+ in the cytosol. 1,6-anhydrous-N-Acetylmuramate kinase, encoded by anmK.
- N-Acetyl-D-glucosamine(anhydrous)N-Acetylmuramyl-tripeptide [periplasm] + H+ [periplasm] → N-Acetyl-D-glucosamine(anhydrous)N-Acetylmuramyl-tripeptide [cytosol] + H+ [cytosol]. GlcNAc-anhMurNAc tripeptide transport in via proton symport (periplasm), encoded by ampG.
- N-Acetyl-D-glucosamine(anhydrous)N-Acetylmuramyl-tripeptide + H2O → L-alanine-D-glutamate-meso-2,6-diaminoheptanedioate + N-Acetyl-D-glucosamine(anhydrous)N-Acetylmuramic acid in the cytosol. N-Acetyl-D-glucosamine(anhydrous)N-Acetylmuramyl-tripeptide amidase, encoded by ampD.
- N-Acetyl-D-glucosamine(anhydrous)N-Acetylmuramyl-tripeptide + H2O → N-Acetyl-D-glucosamine + 1,6-anhydrous-N-Acetylmuramyl-tripeptide in the cytosol. N-Acetyl-D-glucosamine(anhydrous)N-Acetylmuramyl-tripeptide beta -1,4-N-acetylglucosaminidase, encoded by nagZ.
- 1,6-anhydrous-N-Acetylmuramyl-tripeptide + H2O → L-alanine-D-glutamate-meso-2,6-diaminoheptanedioate + 1,6-anhydrous-N-Acetylmuramate in the cytosol. Anhydrous-N-Acetylmuramyl-tripeptide amidase, encoded by ampD.
- N-Acetyl-D-glucosamine(anhydrous)N-Acetylmuramyl-tetrapeptide + H2O → L-alanine-D-glutamate-meso-2,6-diaminoheptanedioate-D-alanine + N-Acetyl-D-glucosamine(anhydrous)N-Acetylmuramic acid in the periplasm. N-Acetyl-D-glucosamine(anhydrous)N-Acetylmuramyl-tetrapeptide amidase (periplasm), encoded by amiA or amiB or amiC.
- L-alanine-D-glutamate-meso-2,6-diaminoheptanedioate-D-alanine + H2O → L-alanine-D-glutamate-meso-2,6-diaminoheptanedioate + D-Alanine in the periplasm. Tetrapeptide L,D-carboxypeptidase (periplasm), no gene assigned.
- L-alanine-D-glutamate-meso-2,6-diaminoheptanedioate-D-alanine [periplasm] + ATP [cytosol] + H2O [cytosol] → L-alanine-D-glutamate-meso-2,6-diaminoheptanedioate-D-alanine [cytosol] + ADP [cytosol] + H+ [cytosol] + Phosphate [cytosol]. Tetrapeptide (LalaDgluMdapDala) transport via ABC system (periplasm), encoded by oppB and oppA and oppD and oppF and oppC.
- L-alanine-D-glutamate-meso-2,6-diaminoheptanedioate-D-alanine + H2O → L-alanine-D-glutamate-meso-2,6-diaminoheptanedioate + D-Alanine in the cytosol. Tetrapeptide L,D-carboxypeptidase, encoded by ldcA.
- L-alanine-D-glutamate-meso-2,6-diaminoheptanedioate-D-alanine + ATP + UDP-N-acetylmuramate → ADP + H+ + Phosphate + UDP-N-acetylmuramoyl-L-alanyl-D-gamma-glutamyl-meso-2,6-diaminopimelate-D-alanine in the cytosol. UDP-N-acetylmuramate:L-alanyl-gamma-D-glutamyl-meso-diaminopimelate-D-alanine ligase, encoded by mpl.
- H2O + UDP-N-acetylmuramoyl-L-alanyl-D-gamma-glutamyl-meso-2,6-diaminopimelate-D-alanine → D-Alanine + UDP-N-acetylmuramoyl-L-alanyl-D-gamma-glutamyl-meso-2,6-diaminopimelate in the cytosol. UDP-N-acetylmuramoyl-L-alanyl-D-gamma-glutamyl-meso-2,6-diaminopimelate-D-alanine L,D-carboxypeptidase, encoded by ldcA.
- N-Acetyl-D-glucosamine(anhydrous)N-Acetylmuramyl-tetrapeptide + H2O → D-Alanine + N-Acetyl-D-glucosamine(anhydrous)N-Acetylmuramyl-tripeptide in the periplasm. N-Acetyl-D-glucosamine(anhydrous)N-Acetylmuramyl-tetrapeptide L,D-carboxypeptidase (periplasmic), no gene assigned.
- N-Acetyl-D-glucosamine(anhydrous)N-Acetylmuramyl-tetrapeptide [periplasm] + H+ [periplasm] → N-Acetyl-D-glucosamine(anhydrous)N-Acetylmuramyl-tetrapeptide [cytosol] + H+ [cytosol]. GlcNAc-anhMurNAc tetrapeptide transport in via proton symport (periplasm), encoded by ampG.
- N-Acetyl-D-glucosamine(anhydrous)N-Acetylmuramyl-tetrapeptide + H2O → L-alanine-D-glutamate-meso-2,6-diaminoheptanedioate-D-alanine + N-Acetyl-D-glucosamine(anhydrous)N-Acetylmuramic acid in the cytosol. N-Acetyl-D-glucosamine(anhydrous)N-Acetylmuramyl-tetrapeptide amidase, encoded by ampD.
- N-Acetyl-D-glucosamine(anhydrous)N-Acetylmuramyl-tetrapeptide + H2O → D-Alanine + N-Acetyl-D-glucosamine(anhydrous)N-Acetylmuramyl-tripeptide in the cytosol. N-Acetyl-D-glucosamine(anhydrous)N-Acetylmuramyl-tetrapeptide L,D-carboxypeptidase, encoded by ldcA.
- N-Acetyl-D-glucosamine(anhydrous)N-Acetylmuramyl-tetrapeptide + H2O → N-Acetyl-D-glucosamine + 1,6-anhydrous-N-Acetylmuramyl-tetrapeptide in the cytosol. N-Acetyl-D-glucosamine(anhydrous)N-Acetylmuramyl-tetrapeptide beta -1,4-N-acetylglucosaminidase, encoded by nagZ.
- 1,6-anhydrous-N-Acetylmuramyl-tetrapeptide + H2O → L-alanine-D-glutamate-meso-2,6-diaminoheptanedioate-D-alanine + 1,6-anhydrous-N-Acetylmuramate in the cytosol. Anhydrous-N-Acetylmuramyl-tetrapeptide amidase, encoded by ampD.
- 1,6-anhydrous-N-Acetylmuramyl-tetrapeptide + H2O → D-Alanine + 1,6-anhydrous-N-Acetylmuramyl-tripeptide in the cytosol. Anhydrous-N-Acetylmuramyl-tetrapeptide L,D-carboxypeptidase, encoded by ldcA.
- H2O + Two disacharide linked murein units, pentapeptide crosslinked tetrapeptide (A2pm->D-ala) (middle of chain) → Two linked disacharide pentapeptide and tetrapeptide murein units (uncrosslinked, middle of chain) in the periplasm. Murein D,D-endopeptidase (murein5px4p) (periplasm), encoded by mepA or pbpG or dacB.
- H2O + Three disacharide linked murein units (tetrapeptide crosslinked tetrapeptide (A2pm->D-ala) & tetrapeptide corsslinked tetrapeptide (A2pm->D-ala)) (middle of chain) → Three disacharide linked murein units (tetrapeptide crosslinked tetrapeptide (A2pm->D-ala), one uncrosslinked tetrapaptide) (middle of chain) in the periplasm. Murein D,D-endopeptidase (murein4px4px4p) (periplasm), encoded by mepA or pbpG or dacB.
- Three disacharide linked murein units (tetrapeptide crosslinked tetrapeptide (A2pm->D-ala), one uncrosslinked tetrapaptide) (middle of chain) → N-Acetyl-D-glucosamine(anhydrous)N-Acetylmuramyl-tetrapeptide + Two disacharide linked murein units, tetrapeptide corsslinked tetrapeptide (A2pm->D-ala) (middle of chain) in the periplasm. Murein lytic transglycosylase (murein4px4p4p) (periplasm), encoded by slt or mltB or mltA or emtA or mltC.
- H2O + Two disacharide linked murein units, tetrapeptide corsslinked tetrapeptide (A2pm->D-ala) (middle of chain) → Two linked disacharide tetrapeptide murein units (uncrosslinked, middle of chain) in the periplasm. Murein D,D-endopeptidase (murein4px4p) (periplasm), encoded by dacB or pbpG or mepA.
- Two linked disacharide tetrapeptide murein units (uncrosslinked, middle of chain) → 2 N-Acetyl-D-glucosamine(anhydrous)N-Acetylmuramyl-tetrapeptide in the periplasm. Murein lytic transglycosylase (murein4p4p) (periplasm), encoded by mltC or emtA or mltB or mltA or slt.
- H2O + Two disacharide linked murein units, tripeptide crosslinked tripeptide (A2pm->A2pm) (middle of chain) → Two linked disacharide tripeptide murein units (uncrosslinked, middle of chain) in the periplasm. Murein L,D-endopeptidase (murein3px3p) (periplasm), no gene assigned.
- Two linked disacharide tripeptide murein units (uncrosslinked, middle of chain) → 2 N-Acetyl-D-glucosamine(anhydrous)N-Acetylmuramyl-tripeptide in the periplasm. Murein lytic transglycosylase (murein3p3p) (periplasm), encoded by slt or mltC or emtA or mltA or mltB.
- H2O + Two disacharide linked murein units, pentapeptide corsslinked tripeptide (A2pm->A2pm) (middle of chain) → Two linked disacharide pentapeptide and tripeptide murein units (uncrosslinked, middle of chain) in the periplasm. Murein L,D-endopeptidase (murein5px3p) (periplasm), no gene assigned.

Genes: oppC, mppA, oppD, oppF, oppB, ldcA, oppA, nagK, ampD, amiC, amiA, amiB, nagZ, ampG, ddpX, ycjG, anmK, mpaA, pepD, dacB, pbpG, mepA, mltC, emtA, mltB, mltA, slt, mpl

Subsystem: Murein Recycling